folate transformations II (plants)

Source: MetaCyc pathway diagram

Processes:
1. formate + ATP + a tetrahydrofolate => phosphate + ADP + a 10-formyltetrahydrofolate
   catalysed by: 10-formyltetrahydrofolate synthetase; FtfL; C1-THF synthase; Fhs (needs or is activated by ammonium, K+) (inhibited by phosphate)
2. H+ + a 10-formyltetrahydrofolate <=> H2O + a 5,10-methenyltetrahydrofolate
   catalysed by: FolD; FchA; 5,10-methylenetetrahydrofolate dehydrogenase [multifunctional] (inhibited by 7,8-dihydrofolate monoglutamate); C1-THF synthase; FolD (inhibited by 10-formyl-tetrahydrofolate mono-L-glutamate); methenyltetrahydrofolate cyclohydrolase; 5,10-methylenetetrahydrofolate dehydrogenase [multifunctional]
3. a 5,10-methenyltetrahydrofolate + H2O => a (6S)-5-formyltetrahydrofolate + H+
   catalysed by: GlyA; serine hydroxymethyltransferase [mitochondrion]
4. a (6S)-5-formyltetrahydrofolate + ATP => ADP + a 5,10-methenyltetrahydrofolate + phosphate
   catalysed by: 5-formyltetrahydrofolate cycloligase [mitochondrion]; MTHFS; Fau; 5,10-methenyltetrahydrofolate synthetase (needs or is activated by ATPγS)
5. a 5,10-methenyltetrahydrofolate + NADPH <=> a 5,10-methylenetetrahydrofolate + NADP+
   catalysed by: C1-THF synthase; methylenetetrahydrofolate dehydrogenase (inhibited by ATP); 5,10-methylenetetrahydrofolate dehydrogenase [multifunctional]; FolD (inhibited by IMP, 2-mercaptoethanol, GTP, tris, ATP, 10-formyl-tetrahydrofolate mono-L-glutamate); MtdA; FolD; FolD (inhibited by NAD+)
6. a 5,10-methylenetetrahydrofolate + dUMP => dTMP + a 7,8-dihydrofolate
   catalysed by: dihydrofolate reductase/thymidylate synthase; TS; dihydrofolate reductase / thymidylate synthase; ThyA (inhibited by 1843U89, F-dUMP); thymidylate synthase; ThyA (needs or is activated by 2-mercaptoethanol, Mg2+) (inhibited by (-)5,10-methylene-5,6,7,8-tetrahydrofolate)
7. NADPH + H+ + a 7,8-dihydrofolate => NADP+ + a tetrahydrofolate
   catalysed by: FolM (inhibited by methotrexate); FolA (inhibited by Ba2+, Cs+, 1,4-bis-{[N-(1-imino-1-guanidino-methyl)]sulfanylmethyl}-3,6-dimethyl-benzene, putrescine, 2,4-diamino-6-methyl-5,3'-(3-nitrophenoxy)prop-1'-yloxypyrimidine, 2,4-diamino-6-methyl-5,3'-(2-trifluoromethylphenoxy)prop-1'-yloxypyrimidine, K+, methotrexate, 5-[[4-methoxy-3-(phenylmethoxy)phenyl]methyl]-2,4-pyrimidinediamine, cadaverine, 2,4-diamino-6-ethyl-5,3'-(2-trifluoromethyl-4-sulphonamidophenoxy)prop-1'-yloxypyrimidine, pyrimethamine, trimethoprim, Rb+, 2,4-diamino-6-ethyl-5,3'-(2-trifluoromethylphenoxy)prop-1'-yloxypyrimidine, 2,4-diamino-6-methyl-5,3'-(3-trifluoromethylphenoxy)prop-1'-yloxypyrimidine, Mg2+, spermine, ethylenediamine, 2,4-diamino-6-ethyl-5,3'-(2-cyclohexylphenoxy)prop-1'-yloxypyrimidine, 1-(p-butylphenyl)-2,2-dimethyl-4,6-diamino-1,2-dihydro-s-triazine, Ca2+, Na+, spermidine)
8. gly + NAD+ + a tetrahydrofolate <=> CO2 + ammonium + a 5,10-methylenetetrahydrofolate + NADH
   catalysed by: glycine cleavage system (GcvP, lipoyl-GcvH-protein, GcvT, Lpd); glycine decarboxylase (AT2G35370, glycine decarboxylase P protein, glycine decarboxylase T protein, glycine decarboxylase L protein); glycine decarboxylase (glycine decarboxylase P protein, AT2G35120, glycine decarboxylase T protein, glycine decarboxylase L protein); GCV (aminomethyltransferase, glycine decarboxylase subunit, lipoamide dehydrogenase)
9. H+ + NADH + a 5,10-methylenetetrahydrofolate => a 5-methyltetrahydrofolate + NAD+
   catalysed by: MetF; 5,10-methylenetetrahydrofolate reductase
10. L-homocysteine + a 5-methyltetrahydrofolate => a tetrahydrofolate + met
   catalysed by: MetE; MetH; MetH (needs or is activated by methylcobalamin, Zn2+) (inhibited by met, tetrahydropteroyl mono-L-glutamate); methionine synthase
11. a tetrahydrofolate + ser <=> H2O + gly + a 5,10-methylenetetrahydrofolate
   catalysed by: SHMT; GlyA (needs or is activated by PLP) (inhibited by 5,5'-dithio-bis-2-nitrobenzoate, chloride, D-ala, methylmethanethiosulfonate); GlyA; serine hydroxymethyltransferase (needs or is activated by a tetrahydrofolate) (inhibited by glyoxylate, Na+, PLP, K+, Ca2+); serine hydroxymethyltransferase [mitochondrion]; serine hydroxymethyltransferase 1; serine hydroxymethyltransferase, mitochondrial; serine hydroxymethyltransferase (needs or is activated by PLP) (inhibited by pyridoxamine 5'-phosphate); serine hydroxymethyltransferase, cytosolic

Identifier: PWY-3841
